Gpihbp1 (MGI:MGI:1915703)
GO-CAM causal activity model. Organism: Mus musculus.

Annotated activities:
- Gpihbp1 has high-density lipoprotein particle binding [direct assay: PMID 12496272]
- Gpihbp1 acts causally upstream of or within lipid transport [direct assay: PMID 12496272]
- Gpihbp1 acts causally upstream of or within not cholesterol transport [direct assay: PMID 12496272]
Other statements:
- Gpihbp1 (located in cell surface) [direct assay: PMID 12496272]
- Gpihbp1 (located in plasma membrane) [direct assay: PMID 12496272]